Pathway figure: IL-1B and TNFA Cooperativity in Regulating IL-6 Expression in Adipocytes Depends on CREB Binding and H3K14 Acetylation
Paper: IL-1β and TNFα Cooperativity in Regulating IL-6 Expression in Adipocytes Depends on CREB Binding and H3K14 Acetylation. Areej Al-Roub, et al. Cells. 2021 Nov;10(11):3228. PMC8619559, F6

Caption: Schematic illustration of signaling pathway underlying IL-1β/TNFα-induced expression of IL-6 in adipocytes.
